Caption: Immunostimulatory therapy. IFN-γ increases mHLA-DR expression on monocytes; GM-CSF increases mHLA-DR expression on monocytes and promotes the maturation of both monocytes and neutrophils; IFN-β reactivates the IFN-I pathway, promotes monocyte maturation, and restores the production of TNF and IL-6; IL-4 promotes immune cells, increases the immunoreactivity of monocytes, and shifts the metabolic mode of anergic immune cells from glycolysis to oxidative phosphorylation; IL-7 inhibits T cell apoptosis and promotes T cell proliferation and functional recovery; IL-15 stimulates the proliferation and activation of CD8+ T cells, NK cells, and DCs and promotes IFN-γ secretion by NK cells; and immune checkpoint blockade therapy uses monoclonal antibodies to block TIM-3, and the PD-1/PD-L1 pathway can stimulate T cell proliferation, restore T cell function and inhibit their apoptosis. Other agents and mechanisms: BMP9 activates monocyte function and enhances the ability of monocytes to combat bacteria; thymosin-α1 stimulates TLR2 and TLR9, enhances the antigen-presenting capacity of DCs, promotes the production of IL-2, IL-12, IFN-γ, and IFN-α by immune cells, and increases mHLA-DR expression; PTH restores osteoblast function, thereby increasing IL-7 production and promoting T cell proliferation and function; Citrulline is metabolized in the kidneys to produce arginine, which improves mitochondrial function in T cells, enhances T cell responsiveness, and simultaneously inhibits the proliferation of immunosuppressive cells. IFN-β, interferon-β; IFN-I, interferons; IL, interleukin; GM-CSF, granulocyte–macrophage colony-stimulating factor; TIM-3, T cell immunoglobulin and mucin domain-3; PD-1, programmed death-1; PD-L1, programmed death ligand-1; BMP9, bone morphogenetic protein 9; thymosin-α1, thymosin-alpha-1; PTH, parathyroid hormone; mHLA-DR, monocytic human leukocyte antigen-DR isotype; TNF-α, tumor necrosis factor-α; TLR, Toll-like receptor; MHC, major histocompatibility complex. Green arrows denote cytokine therapies and their respective target cells, signifying a promotional effect. Pink arrows represent other classes of immunostimulatory therapies and their targets, similarly signifying promotion. Blue arrows signify the promotion of target cell proliferation and functional recovery via immune checkpoint blockade. Black arrows indicate the consequent functional alterations in immune cells upon targeting by immunostimulatory therapies, with an upward direction denoting improvement
Paper: Bench-to-Bedside Insights into the Challenges of Immunosuppression in Sepsis. Shaowen Huang, et al. Pathogens. 2026 Feb;15(2). PMC12942927, F5
Pathway figure: Immunostimulatory therapy
